MNXR114799: 1,6-dihydro-beta-NAD:oxygen oxidoreductase (H2O2-forming)

Reaction: 1,6-dihydro-beta-NAD + H(+) + O2 = H2O2 + NAD(+)
Mass and charge balanced.
Compounds:
- 1,6-dihydro-beta-NAD (MNXM162614; chebi:88140), C21H27N7O14P2, charge -2, SMILES NC(=O)C1=CN([C@@H]2O[C@H](COP(=O)([O-])OP(=O)([O-])OC[C@H]3O[C@@H](N4C=NC5=C4N=CN=C5N)[C@H](O)[C@@H]3O)[C@@H](O)[C@H]2O)CC=C1
- H(+) (MNXM1; mnx:PROTON), H, charge 1, SMILES [H+]
- O2 (MNXM735438; chebi:15379), O2, charge 0, SMILES O=O
- H2O2 (MNXM732620; chebi:16240), H2O2, charge 0, SMILES [H]OO[H]
- NAD(+) (MNXM8; chebi:57540), C21H26N7O14P2, charge -1, SMILES NC(=O)C1=CC=C[N+]([C@@H]2O[C@H](COP(=O)([O-])OP(=O)([O-])OC[C@H]3O[C@@H](N4C=NC5=C4N=CN=C5N)[C@H](O)[C@@H]3O)[C@@H](O)[C@H]2O)=C1
EC numbers: 1.6.3.5 (renalase)

The same reaction in each source database:
- KEGG R11505 (1,6-dihydro-beta-NAD:oxygen oxidoreductase (H2O2-forming)): 1,6-Dihydro-beta-NAD + H+ + Oxygen <=> NAD+ + Hydrogen peroxide
- MetaCyc RXN-16774: 1,6-dihydro-beta-NAD + H+ + dioxygen = NAD+ + hydrogen peroxide
- Rhea 47996: 1,6-dihydro-beta-NAD + O2 + H(+) = H2O2 + NAD(+)
- ModelSEED rxn48038: O2 + H+ + 1,6-dihydro-beta-NAD = NAD + H2O2
